One subsystem of Chang2010_Reduced_Kidney_FBA (BioModels MODEL1011080004), a genome-scale metabolic model of Homo sapiens: 1 reaction and 1 gene.

- H2O + O2 + Pyridoxal => 4-Pyridoxate + Hydrogen peroxide in the cytoplasm. pyridoxaldehydrogenase (EC 1.2.3.8), encoded by AOX1.

Subsystem: Vitamin B6 Metabolism